microRNA: hsa-miR-520d-5p
Species: Homo sapiens
Database: miRTarBase
Content: experimentally tested microRNA to target interactions; genes are those of the organism named

Repressed targets with strong evidence (2):
- HDAC1 (histone deacetylase 1): Luciferase reporter assay, Western blotting, qRT-PCR; PMID 32950972
- PPIB (peptidylprolyl isomerase B): ChIP-seq, Immunoprecipitaion, In situ hybridization, Luciferase reporter assay, Western blot; PMID 28011625

Weak evidence from HITS-CLIP, PMID 19536157 (9):
KLHL24, HHLA2, ALDH5A1, TBCCD1, ZNF749, FGD6, TADA3, COBLL1, PDIA3

Weak evidence from HITS-CLIP, PMID 21572407 (2):
KLHL15, TARDBP

Weak evidence from HITS-CLIP, PMID 23313552 (11):
TOP2A GNS PODXL ZMIZ1 SFT2D3 ITGA3 COPB2 HYCC2 HS2ST1 ABCC1 LMNB1

Weak evidence from HITS-CLIP, PMID 23706177 (1):
- AGO2 (argonaute RISC catalytic component 2)

Weak evidence from HITS-CLIP, PMID 23824327 (23):
CACNG2, CLMP, CRISPLD2, EDN1, GJD3, IER5, IKZF2, KLF13, MAGEF1, MIX23, MMAB, PAPOLG, PARL, PROK2, PSPC1, PTEN, RAB14, RBMS2, RNF2, RPP40, SKIL, TMEM178B, ZNF415

Weak evidence from HITS-CLIP, PMID 27418678 (3):
EPM2AIP1 GABRB3 MYO10

Weak evidence from PAR-CLIP, HITS-CLIP, PMID 21572407 (2):
EPHA1, KPNA3

Weak evidence from PAR-CLIP, PMID 20371350 (11):
ARL5B, ARL8A, CBX3, CD164, CEP19, CLIP4, HIPK1, HNRNPF, PA2G4, RBM23, ST3GAL5

Weak evidence from PAR-CLIP, PMID 21572407 (36):
- AASDHPPT (aminoadipate-semialdehyde dehydrogenase-phosphopantetheinyl transferase)
- AKAP1 (A-kinase anchoring protein 1)
- ARIH1 (ariadne RBR E3 ubiquitin protein ligase 1)
- BCLAF1 (BCL2 associated transcription factor 1)
- C11orf24 (chromosome 11 open reading frame 24)
- CACUL1 (CDK2 associated cullin domain 1)
- CASZ1 (castor zinc finger 1)
- CCNE1 (cyclin E1)
- DNAJB9 (DnaJ heat shock protein family (Hsp40) member B9)
- FAM8A1 (family with sequence similarity 8 member A1)
- FNBP1L (formin binding protein 1 like)
- KLHL28 (kelch like family member 28)
- LAMC1 (laminin subunit gamma 1)
- LMNB2 (lamin B2)
- MRPL35 (mitochondrial ribosomal protein L35)
- NR3C1 (nuclear receptor subfamily 3 group C member 1)
- NT5C3A (5'-nucleotidase, cytosolic IIIA)
- PDCD4 (programmed cell death 4)
- PDZRN4 (PDZ domain containing ring finger 4)
- RAD23B (RAD23 nucleotide excision repair protein B)
- REL (REL proto-oncogene, NF-kB subunit)
- RNPS1 (RNA binding protein with serine rich domain 1)
- ROBO1 (roundabout guidance receptor 1)
- SGO1 (shugoshin 1)
- STARD3NL (STARD3 N-terminal like)
- SYF2 (SYF2 pre-mRNA splicing factor)
- TRIB1 (tribbles pseudokinase 1)
- TSNAX (translin associated factor X)
- UBE2B (ubiquitin conjugating enzyme E2 B)
- YRDC (yrdC N6-threonylcarbamoyltransferase domain containing)
- ZFHX3 (zinc finger homeobox 3)
- ZNF107 (zinc finger protein 107)
- ZNF136 (zinc finger protein 136)
- ZNF507 (zinc finger protein 507)
- ZNF566 (zinc finger protein 566)
- ZNF772 (zinc finger protein 772)

Weak evidence from PAR-CLIP, PMID 22012620 (14):
BPTF EXO5 FBLN2 LDLR MED28 NXT2 PAK1 PFKP PHAF1 PRKAA1 SOD2 ZBTB5 ZFC3H1 ZKSCAN8

Weak evidence from PAR-CLIP, PMID 22100165 (6):
- SMC3 (structural maintenance of chromosomes 3)
- PTPN2 (protein tyrosine phosphatase non-receptor type 2)
- OTUD4 (OTU deubiquitinase 4)
- ADM (adrenomedullin)
- ZSCAN21 (zinc finger and SCAN domain containing 21)
- ZMYM2 (zinc finger MYM-type containing 2)

Weak evidence from PAR-CLIP, PMID 23446348 (12):
KMT2D, MTA3, RPS4X, NPM1, TNFRSF9, SFTPB, SV2B, WEE1, CCNE2, RSBN1L, GUCD1, SUB1

Weak evidence from PAR-CLIP, PMID 23592263 (17):
ZIC5, ARID5B, MRPS21, TASOR2, TACC2, FBXO21, BUB3, VANGL1, NUFIP2, NYX, TMC7, PPIL4, WDR45B, MEF2D, COL12A1, SF3A1, COASY

Weak evidence from PAR-CLIP, PMID 23708386 (2):
INCENP, CEP162

Weak evidence from PAR-CLIP, PMID 24398324 (6):
CDC37L1, HSPA1B, MID1IP1, NCOA3, SMARCAD1, UBN2

Weak evidence from PAR-CLIP, PMID 26701625 (6):
- CNOT12 (CCR4-NOT transcription complex subunit 12)
- HDGF (heparin binding growth factor)
- NAA50 (N-alpha-acetyltransferase 50, NatE catalytic subunit)
- PTPN6 (protein tyrosine phosphatase non-receptor type 6)
- RNASEL (ribonuclease L)
- SGMS1 (sphingomyelin synthase 1)

Weak evidence from PAR-CLIP, PMID 27292025 (3):
PSD, ZCCHC14, ZNF217
